Caption: Summary of the study. RhoA activation induces calcium transients in all examined cell types. However, the molecular mechanisms differed among the cell types. In RPE1 and HeLa cells, the RhoA–PLCε–IP3R axis induced Ca2+ release from the ER (Top). Because PLCε also produces diacylglycerol (DAG), this pathway can also activate PKC signaling. In addition, extracellular calcium was required for this process. Ras did not induce calcium transients, but it may be required for PLCε recruitment to the plasma membrane. Conversely, the RhoA–ROCK–myosin II axis induced calcium transients (Bottom). Actomyosin may exert a contractile force that activates a mechanosensitive (MS) channel. Small inhibitors (U-73122, 2-APB, Y-27632, blebbistatin, and SKF96365) that blocked calcium transients are presented next to the target molecules. PM, plasma membrane.
Paper: Optogenetic control of small GTPases reveals RhoA mediates intracellular calcium signaling. Hironori Inaba, et al. J Biol Chem. 2021;296:100290. PMC7949103, F8
Pathway figure: Summary of the study
